Organism: Arabidopsis thaliana
Source: AraCyc PMN 17

Steps:
1. ent-kaurene + dioxygen + a reduced [NADPH-hemoprotein reductase] => ent-kaurenol + H2O + an oxidized [NADPH-hemoprotein reductase] (EC 1.14.13.78)
   enzyme: ent-kaurene oxidase, encoded by GA3 (AT5G25900); evidence: PMID 11722763, 9671797, 9952446. Note: The Arabidopsis GA3 gene was expressed in yeast and shown to encode for an enzyme (KO, ent-kaurene oxidase) catalyzing the three steps of the gibberellin biosynthesis pathway from ent-kaurene to ent-kaurenoic acid (KA) [PMID 9952446]. Those three steps, involving the sequential triple hydroxylation of the same carbon position (C-19 methyl group), go as follows: ent-kaurene to ent-kaurenol (step1) to ent-kaurenal (step2) to KA (step3).
2. ent-kaurenol + a reduced [NADPH-hemoprotein reductase] + dioxygen => ent-kaurenal + an oxidized [NADPH-hemoprotein reductase] + H2O (EC 1.14.13.78)
   enzyme: ent-kaurene oxidase, encoded by GA3 (AT5G25900); evidence: PMID 11722763, 9671797, 9952446. Note: The Arabidopsis GA3 gene was expressed in yeast and shown to encode for an enzyme (KO, ent-kaurene oxidase) catalyzing the three steps of the gibberellin biosynthesis pathway from ent-kaurene to ent-kaurenoic acid (KA) [PMID 9952446]. Those three steps, involving the sequential triple hydroxylation of the same carbon position (C-19 methyl group), go as follows: ent-kaurene to ent-kaurenol (step1) to ent-kaurenal (step2) to KA (step3).
3. ent-kaurenal + a reduced [NADPH-hemoprotein reductase] + dioxygen => ent-kaur-16-en-19-oate + an oxidized [NADPH-hemoprotein reductase] + H2O + H+ (EC 1.14.13.78)
   enzyme: ent-kaurene oxidase, encoded by GA3 (AT5G25900); evidence: PMID 11722763, 9671797, 9952446. Note: The Arabidopsis GA3 gene was expressed in yeast and shown to encode for an enzyme (KO, ent-kaurene oxidase) catalyzing the three steps of the gibberellin biosynthesis pathway from ent-kaurene to ent-kaurenoic acid (KA) [PMID 9952446]. Those three steps, involving the sequential triple hydroxylation of the same carbon position (C-19 methyl group), go as follows: ent-kaurene to ent-kaurenol (step1) to ent-kaurenal (step2) to KA (step3).
4. ent-kaur-16-en-19-oate + a reduced [NADPH-hemoprotein reductase] + dioxygen => steviol + an oxidized [NADPH-hemoprotein reductase] + H2O (EC 1.14.14)
   no enzyme is linked to this step in the database

Genes (1): GA3

Pathway name: steviol biosynthesis

Identifier: PWY-7070
Pathway class: Diterpenoid Biosynthesis
Linked pathways: ent-kaurene -> ent-kaurene biosynthesis I
References: PMID 19131254, 19000919, 18329674, 8806729, 14561506, 17397883, 26358188, 32013995

Summary:
The diterpenoid steviol is the aglycone precursor of the sweet compounds produced by the plant Stevia rebaudiana, and is thus the entry compound in the steviol glucoside biosynthesis pathway. Steviol has also been reported to show promise as cancer preventive agent in various in vitro anticancer tests [PMID 19131254], and to offer therapeuthic benefits through anti-inflammatory and immunomodulatory actions [PMID 19000919]. In the plants, steviol is involved in the regulation of growth processes [PMID 18329674], but is generally considered less efficient than the corresponding glucosides (see steviol glucoside biosynthesis (rebaudioside A biosynthesis)). Up to the formation of ent-kaur-16-en-19-oate, the steviol biosynthesis pathway shares its reactions with the biosynthesis of the diterpenoid plant hormone gibberellin A12 (see gibberellin A₁₂ biosynthesis). Therefore, the C-13 hydroxylation of ent-kaur-16-en-19-oate is not only the first committed step towards the formation of the various steviol glucosides by a number of glucosyltransferases, but also an important divergence point away from gibberellin biosynthesis. There has been some controversy with regard to the characterization of EC 1.14.14.M48. The enzyme was reported to have been purified to homogeneity from the stroma of Stevia rebaudiana and shown to catalyze the formation of steviol from ent-7α-hydroxykaur-16-en-19-oate [PMID 8806729]. However, other authors, e.g. [PMID 14561506] [PMID 17397883] have argued that the nature of the reported enzyme is inconsistent with other oxidases in the pathway with regard to cell localization and that the reported N-terminal sequence was actually that of EC 4.1.2.13. Various genes were later deposited in the Genbank database as encoding kaurenoic acid 13-hydroxylases, though none of them was characterized at the time. In 2016 the genes were tested for their activity by expression in an Escherichia coli host, and only one of them was found to have activity, which was very low [PMID 26358188]. As of 2020, the highest activity for the conversion of ent-7α-hydroxykaur-16-en-19-oate to steviol is obtained with a recombinant Arabidopsis thaliana enzyme (CYP714A2) [PMID 32013995]. An enzyme similar to the Arabidopsis protein was identified in Stevia rebaudiana and named KAHn2. However, a recombinant version of that enzyme still has a much lower activity than the Arabidposis enzyme [PMID 26358188].
